Pathway figure: SETBP1 dysregulation in congenital disorders and myeloid neoplasms
Paper: SETBP1 dysregulation in congenital disorders and myeloid neoplasms. Nicoletta Coccaro, et al. Oncotarget. 2017 Aug 1;8(31):51920-51935. PMC5584301, Figure 2
Possible Homo sapiens genes, matched automatically to the figure's text: SETBP1, SET, MYB

Caption: SETBP1 gene mutations avoid ubiquitin binding causing a greater stability of the SETBP1 protein. In absence of protein degradation, SETBP1 binds SET and the SETBP1-SET complex inhibits PP2A. Moreover, through its activity as a transcription regulator, SETBP1 acts on the expression level of the MYB, HOXA, RUNX1 genes and some targets of the TGF-β signaling pathway, activating a stem cell signature that includes apoptosis, differentiation and self-renewal. Milder effects are observed in the case of SETBP1 overexpression.
